Ortholog: MARVEL domain-containing protein 2
KEGG ortholog K17291
Symbol: MARVELD2

## Pathways
Tight junction (map04530)

## Diseases
Deafness, autosomal recessive (H00605)

## Functional classification
KEGG Orthology (KO) > Brite Hierarchies > Protein families: signaling and cellular processes > Exosome
Exosome > Exosomal proteins > Exosomal proteins of breast cancer cells

## Genes in model organisms
Homo sapiens (human): MARVELD2
Mus musculus (house mouse): Marveld2
Rattus norvegicus (rat): Marveld2
Danio rerio (zebrafish): marveld2a, marveld2b

## Cross-references
TC: 9.B.41.2

## References
Riazuddin S et al. Tricellulin is a tight-junction protein necessary for hearing. Am J Hum Genet 79:1040-51 (2006) PMID:17186462
